Relations of Homo sapiens PLA2G4E in KEGG, through Pathway Commons
Pathway Commons derived these pairs by rule from the database's reactions. Any PMIDs belong to those reactions, and may not test the pair.

PLA2G4E catalyses a step that follows the step catalysed by ACAA1; ACOT12; ACOT4; AWAT2; CPT1A; CPT1B; CPT1C; CPT2; DLAT; ELOVL6; GCAT; GNPNAT1; LRAT; PIGG; SOAT1.
PLA2G4E catalyses a step that precedes the step catalysed by AACS; AASDHPPT; ACAA1; ACER3; ALDH3A1; ALDH3A2; AWAT2; CPT1A; CPT1B; CPT1C; CPT2; DLAT; ELOVL6; GCAT; LRAT; SOAT1.